yjiB to yjiC operon
Bacillus subtilis 168, SubtiWiki

Genes in order:
1. yjiB (BSU_12210): monooxygenase CYP109B1
2. yjiC (BSU_12220): UDP-dependent macrolide glycosyltransferase

Sigma factor: sigB
